MNXR155280: CDP-choline: diacylglycerol choline phosphotransferase (18:0/22:6(4Z,7Z,10Z,13Z,16Z,19Z))

Reaction: 1,2-Diacyl-sn-glycerol(18:0/22:6(4Z,7Z,10Z,13Z,16Z,19Z)) + CDP-choline = Phosphatidylcholine(18:0/22:6(4Z,7Z,10Z,13Z,16Z,19Z)) + CMP
Not balanced or not checked.
Compounds:
- 1,2-Diacyl-sn-glycerol(18:0/22:6(4Z,7Z,10Z,13Z,16Z,19Z)) (MNXM1091540; biggM:12dgr180226n3)
- CDP-choline (MNXM1103046; chebi:58779), C14H25N4O11P2, charge -1, SMILES C[N+](C)(C)CCOP(=O)([O-])OP(=O)([O-])OC[C@H]1O[C@@H](N2C=CC(N)=NC2=O)[C@H](O)[C@@H]1O
- Phosphatidylcholine(18:0/22:6(4Z,7Z,10Z,13Z,16Z,19Z)) (MNXM1093761; biggM:pc180226n3)
- CMP (MNXM1103302; chebi:60377), C9H12N3O8P, charge -2, SMILES NC1=NC(=O)N([C@@H]2O[C@H](COP(=O)([O-])[O-])[C@@H](O)[C@H]2O)C=C1

The same reaction in each source database:
- BiGG CHOPT_STC_DHA_c (CDP-choline: diacylglycerol choline phosphotransferase (18:0/22:6(4Z,7Z,10Z,13Z,16Z,19Z))): CMP C9H12N3O8P + H+ + Phosphatidylcholine(18:0/22:6(4Z,7Z,10Z,13Z,16Z,19Z)) = CDPcholine C14H25N4O11P2 + 1,2-Diacyl-sn-glycerol(18:0/22:6(4Z,7Z,10Z,13Z,16Z,19Z))
